N-acetylgalactosamine-N,N'-diacetylbacillosaminyl-diphospho-undecaprenol 4-alpha-N-acetylgalactosaminyltransferase
Rhea reaction RHEA:34543

Enzyme classification: EC 2.4.1.291, N-acetylgalactosamine-N,N'-diacetylbacillosaminyl-diphospho-undecaprenol 4-alpha-N-acetylgalactosaminyltransferase
Equation: N-acetyl-alpha-D-galactosaminyl-(1->3)-N,N'-diacetyl-alpha-D-bacillosaminyl-tri-trans,hepta-cis-undecaprenyl diphosphate + UDP-N-acetyl-alpha-D-galactosamine = N-acetyl-alpha-D-galactosaminyl-(1->4)-N-acetyl-alpha-D-galactosaminyl-(1->3)-N,N'-diacetyl-alpha-D-bacillosaminyl-tri-trans,heptacis-undecaprenyl diphosphate + UDP + H(+)
Left side:
- N-acetyl-alpha-D-galactosaminyl-(1->3)-N,N'-diacetyl-alpha-D-bacillosaminyl-tri-trans,hepta-cis-undecaprenyl diphosphate [N-acetyl-α-D-galactosaminyl-(1→3)-N,N'-diacetyl-α-D-bacillosaminyl-tritrans,heptacis-undecaprenyl diphosphate(2−)]: CHEBI:68652; formula C73H119N3O16P2, charge -2; SMILES CC(=O)N[C@H]1[C@@H](O[C@@H]2[C@@H](NC(C)=O)[C@@H](OP(=O)([O-])OP(=O)([O-])OC/C=C(/C)CC/C=C(/C)CC/C=C(/C)CC/C=C(/C)CC/C=C(/C)CC/C=C(/C)CC/C=C(/C)CC/C=C(\C)CC/C=C(\C)CC/C=C(\C)CCC=C(C)C)O[C@H](C)[C@H]2NC(C)=O)O[C@H](CO)[C@H](O)[C@@H]1O
- UDP-N-acetyl-alpha-D-galactosamine [UDP-N-acetyl-α-D-galactosamine(2−)]: CHEBI:67138; formula C17H25N3O17P2, charge -2; SMILES CC(=O)N[C@H]1[C@@H](OP(=O)([O-])OP(=O)([O-])OC[C@H]2O[C@@H](n3ccc(=O)[nH]c3=O)[C@H](O)[C@@H]2O)O[C@H](CO)[C@H](O)[C@@H]1O
Right side:
- N-acetyl-alpha-D-galactosaminyl-(1->4)-N-acetyl-alpha-D-galactosaminyl-(1->3)-N,N'-diacetyl-alpha-D-bacillosaminyl-tri-trans,heptacis-undecaprenyl diphosphate [α-D-GalNAc-(1→4)-α-D-GalNAc-(1→3)-α-D-diNAcBac-tritrans,heptacis-undecaprenyl diphosphate(2−)]: CHEBI:68651; formula C81H132N4O21P2, charge -2; SMILES CC(=O)N[C@H]1[C@@H](O[C@@H]2[C@@H](NC(C)=O)[C@@H](OP(=O)([O-])OP(=O)([O-])OC/C=C(/C)CC/C=C(/C)CC/C=C(/C)CC/C=C(/C)CC/C=C(/C)CC/C=C(/C)CC/C=C(/C)CC/C=C(\C)CC/C=C(\C)CC/C=C(\C)CCC=C(C)C)O[C@H](C)[C@H]2NC(C)=O)O[C@H](CO)[C@H](O[C@H]2O[C@H](CO)[C@H](O)[C@H](O)[C@H]2NC(C)=O)[C@@H]1O
- UDP [UDP(3−)]: CHEBI:58223; formula C9H11N2O12P2, charge -3; SMILES O=c1ccn([C@@H]2O[C@H](COP(=O)([O-])OP(=O)([O-])[O-])[C@@H](O)[C@H]2O)c(=O)[nH]1
- H(+) [hydron]: CHEBI:15378; formula H, charge 1; SMILES [H+]
Reaction SMILES (left to right): CC(=O)N[C@H]1[C@@H](O[C@@H]2[C@@H](NC(C)=O)[C@@H](OP(=O)([O-])OP(=O)([O-])OC/C=C(/C)CC/C=C(/C)CC/C=C(/C)CC/C=C(/C)CC/C=C(/C)CC/C=C(/C)CC/C=C(/C)CC/C=C(\C)CC/C=C(\C)CC/C=C(\C)CCC=C(C)C)O[C@H](C)[C@H]2NC(C)=O)O[C@H](CO)[C@H](O)[C@@H]1O.CC(=O)N[C@H]1[C@@H](OP(=O)([O-])OP(=O)([O-])OC[C@H]2O[C@@H](N3C=CC(=O)NC3=O)[C@H](O)[C@@H]2O)O[C@H](CO)[C@H](O)[C@@H]1O>>CC(=O)N[C@H]1[C@@H](O[C@@H]2[C@@H](NC(C)=O)[C@@H](OP(=O)([O-])OP(=O)([O-])OC/C=C(/C)CC/C=C(/C)CC/C=C(/C)CC/C=C(/C)CC/C=C(/C)CC/C=C(/C)CC/C=C(/C)CC/C=C(\C)CC/C=C(\C)CC/C=C(\C)CCC=C(C)C)O[C@H](C)[C@H]2NC(C)=O)O[C@H](CO)[C@H](O[C@H]2O[C@H](CO)[C@H](O)[C@H](O)[C@H]2NC(C)=O)[C@@H]1O.O=C1C=CN([C@@H]2O[C@H](COP(=O)([O-])OP(=O)([O-])[O-])[C@@H](O)[C@H]2O)C(=O)N1.[H+]
Status: approved, chemically balanced.
Cross-references: MetaCyc RXN-13275

Enzymes curated in Swiss-Prot (1 proteins, 1 organisms):
- Campylobacter jejuni subsp. jejuni serotype O:2 (strain ATCC 700819 / NCTC 11168): pglJ, N-acetylgalactosamine-N,N'-diacetylbacillosaminyl-diphospho-undecaprenol 4-alpha-N-acetylgalactosaminyltransferase (Q0P9C7; experimental; PMID:16186480)

Literature: PMID:16186480, PMID:18034500
